MNXR114797: 1-(4-hydroxy-3-methoxyphenyl)-2-(2-methoxyphenoxy)propane-1,3-diol:hydrogen-peroxide oxidoreductase

Reaction: 1-(4-hydroxy-3-methoxyphenyl)-2-(2-methoxyphenoxy)propane-1,3-diol (MNXM55705) + H2O2 (MNXM732620) = guaiacol (MNXM731226) + glycolaldehyde (MNXM734590) + vanillin (MNXM754) + H2O (WATER)
Mass and charge balanced.
Compounds:
- 1-(4-hydroxy-3-methoxyphenyl)-2-(2-methoxyphenoxy)propane-1,3-diol (MNXM55705; chebi:53650), C17H20O6, charge 0, SMILES COC1=C(O)C=CC(C(O)C(CO)OC2=C(OC)C=CC=C2)=C1
- H2O2 (MNXM732620; chebi:16240), H2O2, charge 0, SMILES [H]OO[H]
- guaiacol (MNXM731226; chebi:28591), C7H8O2, charge 0, SMILES COC1=CC=CC=C1O
- glycolaldehyde (MNXM734590; chebi:17071), C2H4O2, charge 0, SMILES O=CCO
- vanillin (MNXM754; chebi:18346), C8H8O3, charge 0, SMILES COC1=CC(C=O)=CC=C1O
- H2O (WATER; mnx:WATER), H2O, charge 0, SMILES [H]O[H]
EC numbers: 1.11.1.16 (versatile peroxidase)

The same reaction in each source database:
- KEGG R11503 (1-(4-hydroxy-3-methoxyphenyl)-2-(2-methoxyphenoxy)propane-1,3-diol:hydrogen-peroxide oxidoreductase): 1-(4-Hydroxy-3-methoxyphenyl)-2-(2-methoxyphenoxy)propane-1,3-diol + Hydrogen peroxide <=> 4-Hydroxy-3-methoxy-benzaldehyde + o-Methoxyphenol + Glycolaldehyde + H2O
- MetaCyc RXN-17139: 1-(4-hydroxy-3-methoxyphenyl)-2-(2-methoxyphenoxy)propane-1,3-diol + hydrogen peroxide => vanillin + guaiacol + H2O + glycolaldehyde
- Rhea 22396: 1-(4-hydroxy-3-methoxyphenyl)-2-(2-methoxyphenoxy)propane-1,3-diol + H2O2 = guaiacol + vanillin + glycolaldehyde + H2O
- ModelSEED rxn45935: H2O2 + 1-(4-hydroxy-3-methoxyphenyl)-2-(2-methoxyphenoxy)propane-1,3-diol = H2O + Glycolaldehyde + Vanillin + Guaiacol
